MIBiG BGC0002256: fusarochromanone, desacetylfusarochromene, fusarochromene, 4-hydroxykynurenine

Organism: Fusarium equiseti (NCBI taxon 61235)
Biosynthetic class: NRPS, Type I; other
Locus: BK013344.1, positions 1-23896
Annotation: completeness unknown, quality questionable.

Compounds
- fusarochromanone: SMILES CC1(CC(=O)C2=C(O1)C=CC(=C2N)C(=O)CC(CO)N)C; database ids npatlas:NPA017097, pubchem:107777
- desacetylfusarochromene: SMILES CC1(C)C=CC2=C(C=CC(C(CC(N)CO)=O)=C2N)O1
- fusarochromene: SMILES CC(=O)N[C@@H](CO)CC(=O)C1=C(N)C2=C(C=C1)OC(C)(C)C=C2; database ids npatlas:NPA033043
- 4-hydroxykynurenine: SMILES OC1=CC(N)=C(C(CC(N)CC(O)=O)=O)C=C1

Genes, in cluster order
- fscA (DAD54574.1; 1023 aa, - strand): NRPS-like oxidoreductase. predicted role: biosynthetic; domain order AMP-binding - PKS_PP - NAD_binding_4
- fscB (DAD54575.1; 474 aa, + strand): putative TF
- fscC (DAD54576.1; 1453 aa, + strand): NRPS-like tryptophan epimerase. predicted role: biosynthetic; domain order AMP-binding - Epimerization
- fscD (DAD54577.1; 404 aa, + strand): tryptophan 2,3-dioxygenase
- fscE (DAD54578.1; 510 aa, + strand): putative tryptophan 6-hydroxylase. predicted role: biosynthetic, additional; domains p450
- fscF (DAD54579.1; 536 aa, + strand): FscF. predicted role: biosynthetic, additional; domains p450
- fscG (DAD54580.1; 435 aa, - strand): DMATS-type prenyltransferase. predicted role: biosynthetic; domains dmat
- fscH (DAD54581.1; 299 aa, + strand): kynurenine formamidase-like hydrolase
- fscI (DAD54582.1; 258 aa, - strand): oxidoreductase. predicted role: biosynthetic, additional; domain order PKS_KR
- fscJ (DAD54583.1; 437 aa, - strand): putative aromatic peroxidase

Assembly line
Modules named Unk have no recorded position, so they may be out of order or listed twice.
Module Unk01 on fscC (NRPS type1): adenylation selecting tryptophan [Structure-based inference [PMID 33107888]]
Module Unk02 on fscC (NRPS type1): adenylation selecting 4-hydroxy-D-kynurenine [Structure-based inference [PMID 33107888]]

References: PMID 33107888, doi:10.1039/d0ob02031a